response regulator aspartate phosphatase G
KEGG ortholog K06365
Symbol: rapG
EC: 3.1.-.-

Pathways:
  Quorum sensing (map02024)

Genes in model organisms:
  Bacillus subtilis subsp. subtilis 168: rapG

References:
  Hayashi K et al. Bacillus subtilis RghR (YvaN) represses rapG and rapH, which encode inhibitors of expression of the srfA operon. Mol Microbiol 59:1714-29 (2006) PMID:16553878
